Regulated entity: GCM1
Type: protein
Organism: Homo sapiens
Identifier: Q9NP62
Protein name: Chorion-specific transcription factor GCMa

Curated causal relations that act on it:
1. DUSP23 (Dual specificity protein phosphatase 23) stabilizes GCM1 by dephosphorylation at Ser322 (NYPFPLTsWPCSFSP).
  Evidence (PMID 20855292; Homo sapiens): DUSP23 prevents GCM1 from ubiquitination and prolongs the half-life of GCM1. Second, DUSP23 is able to dephosphorylate Ser322 in GCM1 in vitro and in a stable cell line expressing HA-GCM1.
2. SENP1 (Sentrin-specific protease 1) up-regulates the activity of GCM1 by desumoylation.
  Evidence (PMID 21791615; Homo sapiens, HEK-293 cell): We show that Epac1 and Rap1, in response to cAMP, activate CaMKI to phosphorylate Ser47 in GCM1. This phosphorylation facilitates the interaction between GCM1 and the desumoylating enzyme SENP1 and thereby leads to GCM1 desumoylation and activation.
3. CAMK1 (Calcium/calmodulin-dependent protein kinase type 1) up-regulates the activity of GCM1 by phosphorylation at Ser47 (YAKHIYSsEDKNAQR).
  Evidence (PMID 21791615; Homo sapiens, HEK-293 cell): We show that Epac1 and Rap1, in response to cAMP, activate CaMKI to phosphorylate Ser47 in GCM1. This phosphorylation facilitates the interaction between GCM1 and the desumoylating enzyme SENP1 and thereby leads to GCM1 desumoylation and activation.
4. FBXW2 (F-box/WD repeat-containing protein 2) down-regulates the quantity of GCM1 by binding.
  Evidence (PMID 15640526; Homo sapiens, HEK-293 cell): FBW2 targets GCMa to the ubiquitin-proteasome degradation system. Here, we report the identification of an SCF complex as the GCM ubiquitin-protein isopeptide ligase (E3) that regulates human GCMa (hGCMa) degradation. We found that SKP1 and CUL1, two key components of the SCF complex, associate with hGCMa in vivo. We further identify the human F-box protein FBW2 (hFBW2) as the substrate recognition subunit in the SCF E3 complex for hGCMa. We show that hFBW2 interacts with hGCMa in a phosphorylation-dependent manner and promotes hGCMa ubiquitination. Supporting a critical role for hFBW2 in hGCMa degradation, knockdown of hFBW2 expression by RNA interference leads to a reduction in hGCMa ubiquitination and a concomitant increase in hGCMa protein stability. Our study identifies the SCF(hFBW2) E3 complex as the key machinery that targets hGCMa to the ubiquitin-proteasome degradation system
5. GSK3B (Glycogen synthase kinase-3 beta) destabilizes GCM1 by phosphorylation at Ser322 (NYPFPLTsWPCSFSP).
  Evidence (PMID 20855292; Homo sapiens): We demonstrated that GSK-3beta mediates phosphorylation of GCM1 on Ser322, which is recognized by the F-box protein, FBW2, to promote GCM1 ubiquitination and degradation.
6. SCF-FBW2 (complex: SKP1, CUL1, FBXW2) destabilizes GCM1 by polyubiquitination.
  Evidence (PMID 15640526; Homo sapiens, HEK-293 cell): FBW2 targets GCMa to the ubiquitin-proteasome degradation system. Here, we report the identification of an SCF complex as the GCM ubiquitin-protein isopeptide ligase (E3) that regulates human GCMa (hGCMa) degradation. We found that SKP1 and CUL1, two key components of the SCF complex, associate with hGCMa in vivo. We further identify the human F-box protein FBW2 (hFBW2) as the substrate recognition subunit in the SCF E3 complex for hGCMa. We show that hFBW2 interacts with hGCMa in a phosphorylation-dependent manner and promotes hGCMa ubiquitination. Supporting a critical role for hFBW2 in hGCMa degradation, knockdown of hFBW2 expression by RNA interference leads to a reduction in hGCMa ubiquitination and a concomitant increase in hGCMa protein stability. Our study identifies the SCF(hFBW2) E3 complex as the key machinery that targets hGCMa to the ubiquitin-proteasome degradation system